Lysine biosynthesis in Acinetobacter baumannii ATCC 19606 = CIP 70.34 = JCM 6841
Subsystem of Curated model of A. baumannii ATCC 19606 (BioModels MODEL2406250008), a genome-scale metabolic model of Acinetobacter baumannii ATCC 19606 = CIP 70.34 = JCM 6841. It holds 14 reactions and 16 genes.

1. ATP:L-aspartate 4-phosphotransferase, EC 2.7.2.4
   L-Aspartate + ATP -> ADP + 4-Phospho-L-aspartate  (cytoplasm)
   Genes: PROKKA_03367

2. L-Aspartate-4-semialdehyde:NADP+ oxidoreductase (phosphorylating), EC 1.2.1.11
   4-Phospho-L-aspartate + NADPH -> NADP+ + Orthophosphate + L-Aspartate 4-semialdehyde  (cytoplasm)
   Genes: PROKKA_00700

3. L-Homoserine:NAD+ oxidoreductase, EC 1.1.1.3
   L-Aspartate 4-semialdehyde + NADH + H+ -> L-Homoserine + NAD+  (cytoplasm)
   Genes: PROKKA_02968 or PROKKA_00885

4. L-Homoserine:NADP+ oxidoreductase, EC 1.1.1.3
   L-Aspartate 4-semialdehyde + NADPH + H+ -> NADP+ + L-Homoserine  (cytoplasm)
   Genes: PROKKA_02968 or PROKKA_00885

5. dihydrodipicolinate synthase, EC 4.2.1.52
   L-Aspartate 4-semialdehyde + Pyruvate -> L-2,3-Dihydrodipicolinate  (cytoplasm)
   Genes: PROKKA_00176 or PROKKA_01318 or PROKKA_03653 or PROKKA_00908

6. dihydrodipicolinate reductase, EC 1.3.1.26
   L-2,3-Dihydrodipicolinate + NADPH -> NADP+ + 2,3,4,5-Tetrahydrodipicolinate  (cytoplasm)
   Genes: PROKKA_01340

7. 2,3,4,5-tetrahydropyridine-2,6-carboxylate N- succinyltransferase, EC 2.3.1.117
   2,3,4,5-Tetrahydrodipicolinate + Succinyl-CoA -> N-Succinyl-2-amino-6-oxopimelate + CoA  (cytoplasm)
   Genes: PROKKA_02031

8. succinyldiaminopimelate transaminase, EC 2.6.1.17
   N-Succinyl-2-amino-6-oxopimelate + L-Glutamate -> N-Succinyl-LL-2,6-diaminoheptanedioate + 2-Oxoglutarate  (cytoplasm)
   Genes: PROKKA_03204

9. N-Succinyl-LL-2,6-diaminoheptanedioate amidohydrolase, EC 3.5.1.18
   N-Succinyl-LL-2,6-diaminoheptanedioate + H2O -> LL-2,6-Diaminoheptanedioate + Succinate  (cytoplasm)
   Genes: PROKKA_01664

10. LL-2,6-Diaminoheptanedioate 2-epimerase, EC 5.1.1.7
   LL-2,6-Diaminoheptanedioate <-> meso-2,6-Diaminoheptanedioate  (cytoplasm)
   Genes: PROKKA_01970

11. meso-2,6-diaminoheptanedioate carboxy-lyase (L-lysine-forming), EC 4.1.1.20
   meso-2,6-Diaminoheptanedioate -> L-Lysine + CO2  (cytoplasm)
   Genes: PROKKA_01969

12. UDP-N-acetylmuramoyl-L-alanyl-D-glutamate:(L)-meso-2,6-diaminoheptanedioate gamma-ligase (ADP-forming), EC 6.3.2.13
   UDP-N-acetylmuramoyl-L-alanyl-D-glutamate + meso-2,6-Diaminoheptanedioate + ATP -> UDP-N-acetylmuramoyl-L-alanyl-D-gamma-glutamyl-meso-2,6-diaminopimelate + ADP + Orthophosphate  (cytoplasm)
   Genes: PROKKA_01443

13. UDP-N-acetylmuramoyl-L-alanyl-D-glutamyl-meso-2,6-diaminoheptanedioate:D-alanyl-D-alanine ligase(ADP-forming), EC 6.3.2.10
   UDP-N-acetylmuramoyl-L-alanyl-D-gamma-glutamyl-meso-2,6-diaminopimelate + D-Alanyl-D-alanine + ATP -> UDP-N-acetylmuramoyl-L-alanyl-D-glutamyl-6-carboxy-L-lysyl-D-alanyl-D-alanine + ADP + Orthophosphate  (cytoplasm)
   Genes: PROKKA_01444

14. dihydrodipicolinate reductase, EC 1.3.1.26
   L-2,3-Dihydrodipicolinate + NADH -> NAD+ + 2,3,4,5-Tetrahydrodipicolinate  (cytoplasm)
   Genes: PROKKA_01340